Target: ATP13A2
Organism: Homo sapiens
Identifier: Q9NQ11
Protein name: Polyamine-transporting ATPase 13A2

Regulation collected from pathway and interaction resources:
- AR (Androgen receptor) regulates transcription of ATP13A2 [HTRIdb; PMID 20610535]
- HIF1A (Hypoxia-inducible factor 1-alpha) induces transcription of ATP13A2 [ExTRI, Pavlidis2021; PMID 22288903]

Intercellular roles and location: cell surface, intracellular, peripheral, receptor, transmembrane, transporter